Reaction: tazobactam + H2O = Substituted beta-amino acid
Not balanced or not checked.

The same reaction in each source database:
- SABIO-RK: H2O + Tazobactam = Substituted beta-amino acid

Names: beta-lactamase
EC numbers: 3.5.2.6 (beta-lactamase)
Source identifiers: SABIO-RK 10245
MetaNetX MNXR129553
